# Probable acid phosphatase DIA3 (DIA3, YDL024C, UniProt P52290); also called Digs into agar protein 3

Organism: Saccharomyces cerevisiae S288C
EC: 3.1.3.2
Location: Cytoplasmic
General function: Involved in acid phosphatase activity
Specific function: A phosphate monoester + H(2)O = an alcohol + phosphate

## Pathways
Riboflavin metabolism (PW002443); Riboflavin metabolism (ec00740)

## Metabolites
phosphate

## Gene Ontology
Function: phosphoric ester hydrolase activity; phosphatase activity; acid phosphatase activity; catalytic activity; hydrolase activity; hydrolase activity, acting on ester bonds

## References
PMID 9169867